5-hydroxyfuranocoumarin 5-O-methyltransferase
EC 2.1.1.69
Class: Transferases > Transferring one-carbon groups > Methyltransferases
Systematic name: S-adenosyl-L-methionine:5-hydroxyfurocoumarin 5-O-methyltransferase
Also called: furanocoumarin 5-methyltransferase; furanocoumarin 5-O-methyltransferase; bergaptol 5-O-methyltransferase; bergaptol O-methyltransferase; bergaptol methyltransferase; S-adenosyl-L-methionine:bergaptol O-methyltransferase; BMT; S-adenosyl-L-methionine:5-hydroxyfuranocoumarin 5-O-methyltransferase

Reaction
* (1) S-adenosyl-L-methionine + a 5-hydroxyfurocoumarin = S-adenosyl-L-homocysteine + a 5-methoxyfurocoumarin (general reaction)
* (2) S-adenosyl-L-methionine + bergaptol = S-adenosyl-L-homocysteine + bergapten

Reactions in KEGG
* S-Adenosyl-L-methionine + 5-Hydroxyxanthotoxin <=> S-Adenosyl-L-homocysteine + Isopimpinellin (R08538)
* S-Adenosyl-L-methionine + Bergaptol <=> S-Adenosyl-L-homocysteine + Bergapten (R02882)

Substrates
* S-adenosyl-L-methionine; 5-hydroxyfurocoumarin; bergaptol

Products
* S-adenosyl-L-homocysteine; 5-methoxyfurocoumarin; bergapten

Pathways
* Biosynthesis of various plant secondary metabolites (map00999)
* Biosynthesis of secondary metabolites (map01110)

Comment
* Converts bergaptol into bergapten, which has therapeutic potential in the treatment of psoriasis as it has photosensitizing and antiproliferative activities [4]. The enzyme methylates the 5-hydroxy group of some hydroxy- and methylcoumarins, such as 5-hydroxyxanthotoxin [3], but has little activity on non-coumarin phenols [1]. Caffeate, 5-hydroxyferulate and daphnetin are not substrates [4]. Cu2+, Zn2+ and Co2+ cause enzyme inhibition [4]. (see also EC 2.1.1.70, 8-hydroxyfuranocoumarin 8-O-methyltransferase)

Orthologs
* 5-hydroxyfuranocoumarin 5-O-methyltransferase (BMT, K21550)

History
* EC 2.1.1.69 created 1984 (EC 2.1.1.92 created 1989, incorporated 2006), modified 2006

References
* Thompson HJ et al. O-methyltransferases of furanocoumarin biosynthesis. Arch Biochem Biophys 188:272-81 (1978) PMID:28084
* Sharma SK et al. Separation of the S-adenosylmethionine: 5- and 8-hydroxyfuranocoumarin O-methyltransferases of Ruta graveolens L. by general ligand affinity chromatography. Z Naturforsch [C] 34C:387-91 (1979) PMID:156999
* Hauffe KD et al. Elicitor-stimulated furanocoumarin biosynthesis in cultured parsley cells - S-adenosyl-L-methionine-bergaptol and S-adenosyl-L-methionine-xanthotoxol O-methyltransferases. Z Naturforsch C: Biosci 41:228-239 (1986)
* Hehmann M et al. Furanocoumarin biosynthesis in Ammi majus L. Cloning of bergaptol O-methyltransferase. Eur J Biochem 271:932-40 (2004) PMID:15009205
